Operon: yfgF
Species: Escherichia coli K-12 MG1655
Database: RegulonDB 14.5
Location: 2626695-2628938, reverse strand
Promoter sequences: the transcription start is the capital letter

Genes in order:
1. pdeF (b2503): cyclic di-GMP phosphodiesterase PdeF

Transcription units:
- pdeF, from promoter yfgFp, start -93 from pdeF, sequence gggttattttgtttgatatatatcaattggtactttcatatgacacttagaatcaatgctCtctatagtgatgaataatca; activated by FNR. Weak evidence, PMID 40049517.
